# MAP2K4 (mitogen-activated protein kinase kinase 4)

Organism: Homo sapiens
Source: PhosphoSitePlus regulatory sites

Modified sites with a known effect (7):
- S80 phosphorylation: IERLRTHsIESSGKL | function: activity, inhibited | process: apoptosis, inhibited | PMID 11707464
- K140 ubiquitylation: IRSTVDEkEQKQLLM | domain Pkinase | function: protein degradation | PMID 19737936
- K143 ubiquitylation: TVDEKEQkQLLMDLD | domain Pkinase | function: protein degradation | PMID 19737936
- S257 phosphorylation: ISGQLVDsIAKTRDA | domain Pkinase | function: enzymatic activity, induced | PMID 9162092
- T261 phosphorylation: LVDSIAKtRDAGCRP | domain Pkinase | function: enzymatic activity, induced | process: cell cycle regulation; carcinogenesis, induced; cell growth, induced; transcription, induced | PMID 10727406; 15328343; 35843311; 9162092
- Y269 phosphorylation: RDAGCRPyMAPERID | function: enzymatic activity, inhibited | process: carcinogenesis, inhibited; apoptosis, induced; transcription, inhibited | PMID 37020040
- Y307 phosphorylation: LATGRFPyPKWNSVF | function: enzymatic activity, inhibited | process: carcinogenesis, inhibited; apoptosis, induced; transcription, inhibited | PMID 37020040

Protein type: EC 2.7.12.2; KINASE; Kinase, protein; Protein kinase, STE; Protein kinase, dual-specificity (non-receptor)
UniProt: P45985
